One subsystem of iML1515, a genome-scale metabolic model of Escherichia coli str. K-12 substr. MG1655: 331 reactions.

Boundary reactions, extracellular space, both ways: Phosphate; CO2; Iron (Fe3+); H+; Manganese; Fe2+; D-Glucose; Zinc; Magnesium; Calcium; Nickel; Copper; Selenate; Co2+; H2O; Molybdate; Sulfate; Ammonium; Potassium; Sodium; Chloride; O2; Tungstate; Selenite.
Boundary reactions, extracellular space, leaves the system: L-Methionine; L-Methionine Sulfoxide; N-Acetyl-D-glucosamine; Cellobiose; L-Carnitine; Hypoxanthine; L-Isoleucine; Choline; L-Lactate; L-Leucine; D-Gluconate; Nitrate; Ornithine; L-Glutamine; L-Proline; Glycerol; D-Mannose; Adenine; 4-Aminobutanoate; Acetate; 2-Oxoglutarate; L-Alanine; L-Arginine; L-Aspartate; Pyruvate; Succinate; Thymidine; D-Ribose; L-Tyrosine; Cytidine; Deoxycytidine; Fumarate; D-Sorbitol; L-Glutamate; Guanine; Biotin; Putrescine; Spermidine; Thymine; Xanthosine; Allantoin; Uracil; L-Valine; Xanthine; Deoxyguanosine; L-Arabinose; D-Fructose; D-Galactose; D-Xylose; Deoxyuridine; Formate; Glycine; Hydrogen; L-Lysine; L-Serine; Thiamin; L-Tryptophan; Deoxyinosine; FMN; Oxidized glutathione; Trimethylamine N-oxide; Acetaldehyde; Melibiose; Sucrose; Trehalose; Hexadecenoate (n-C16:1); D-Lactate; Tetradecenoate (n-C14:1); Hydrogen sulfide; Reduced glutathione; Meso-2,6-Diaminoheptanedioate; N-Acetylneuraminate; AMP; Dihydroxyacetone; L-Fucose; D-Methionine; L-tartrate; Taurine; Maltopentaose; D-Glyceraldehyde; D-Glucuronate; NMN; Urea; D-Fructose 6-phosphate; L-Rhamnose; Tetradecanoate (n-C14:0); Glycolate; D-Glucose 6-phosphate; 2-Dehydro-3-deoxy-D-gluconate; S-Methyl-L-methionine; D-Galactarate; L-Idonate; Indole; 3-hydroxycinnamic acid; Acetoacetate; N-Acetyl-D-mannosamine; D-Galacturonate; Adenosine; Inosine; Glycerol 3-phosphate; Butyrate (n-C4:0); Lactose; Octadecanoate (n-C18:0); Cob(I)alamin; Nicotinate; Deoxyadenosine; D-Serine; D-Glucosamine 6-phosphate; 1,5-Diaminopentane; Octadecenoate (n-C18:1); Cyanate; D-Galactonate; Glycine betaine; Sulfite; L-Ascorbate; Beta-Alanine; Agmatine; Myo-Inositol hexakisphosphate; Phosphonate; Hexanoate (n-C6:0); L-Lyxose; N-Acetylmuramate; Decanoate (n-C10:0); D-Allose; Octanoate (n-C8:0); Gamma-butyrobetaine; L-Xylulose; GDP; GTP; Trimethylamine; D-Fructuronate; Maltotriose; Cobinamide; Aerobactin; Coprogen; Methane; Adenosylcobalamin; Propionate (n-C3:0); Nitric oxide; Flavin adenine dinucleotide oxidized; Methanol; Fe(III)dicitrate; Fe(III)hydroxamate; Ferrichrome; Fe-enterobactin; Generic ferrioxamine-Fe-III; 3 AMP; Guanosine 3 phosphate; 3 UMP; (R)-Glycerate.
Boundary reactions, extracellular space, leaves the system: (enterobacterial common antigen)x4 core oligosaccharide lipid A; D-Malate; Mercury charged 2; Protoheme; Methanesulfonate; 2',3'-Cyclic AMP; 2',3'-Cyclic GMP; 2',3'-Cyclic UMP; Sulfoacetate; Butanesulfonate; Ethanesulfonate; Tyramine; IMP; Fe(III)hydoxamate, unloaded; 2,3-diaminopropionate; Cadmium; Enterochelin; Ferrichrome minus Fe(III); Cys Gly; N,N'-diacetylchitobiose; GMP; Hydrogen peroxide; UMP; Pyridoxamine; Fructoselysine; Phosphoethanolamine KDO(2)-lipid (A); Hepta-acylated core oligosaccharide lipid A (E. coli); Ethanolamine; Hexadecanoate (n-C16:0); D-Glucarate; D-Alanine; D-Mannitol; Maltose; (R)-Pantothenate; L-Asparagine; Citrate; L-Malate; Nitrite; D-Glucosamine; Myo-Inositol; L-Phenylalanine; L-Threonine; Uridine; Dodecanoate (n-C12:0); Alpha-D-Ribose 5-phosphate; Glycerol 2-phosphate; Hepta-acylated KDO(2)-lipid (A); CMP; Maltohexaose; Cytosine; Ethanol; Sn-Glycero-3-phosphoethanolamine; Phenylacetaldehyde; L-Histidine; Dimethyl sulfoxide; (S)-Propane-1,2-diol; Phenylpropanoate; N-Acetyl-D-glucosamine 1-phosphate; Galactitol; D-Glucuronate 1-phosphate; L-Threonine O-3-phosphate; Formaldehyde; Pyridoxine; N-Acetyl-D-galactosamine; Sulfur dioxide; Dimethyl sulfide; N-Acetyl-D-galactosamine 1-phosphate; Hydrogen cyanide; Phosphotyrosine; UDP-N-acetyl-D-glucosamine; UDP-N-acetyl-D-galactosamine; UDPglucose; UDPgalactose; UDP-D-glucuronate; 1,4-alpha-D-glucan; O-Phospho-L-serine; Xanthosine 5'-phosphate; DAMP; DIMP C10H12N4O7P; Isethionic acid; Arsenite; Thiocyanate; Ferric 2,3-dihydroxybenzoylserine; Ferroxamine minus Fe(3); Sn-Glycero-3-phosphocholine; Glycerophosphoglycerol; Sn-Glycero-3-phospho-1-inositol; Glycerophosphoserine; Phenethylamine; 3,4-Dihydroxyphenylacetaldehyde; L-Cysteine; Guanosine; Orotate; 2(alpha-D-Mannosyl)-D-glycerate; L-methionine-R-sulfoxide; DGMP; 4-Hydroxyphenylacetaldehyde; 3-(3-hydroxy-phenyl)propionate; D-Mannose 6-phosphate; Thiosulfate; Nitrous oxide; Maltotetraose; D-Alanyl-D-alanine; DTMP; Lipoate; Pyridoxal; D-Glucose 1-phosphate; L-Prolinylglycine; Beta D-Galactose; DUMP; (R)-Propane-1,2-diol; Superoxide anion; Alpha-D-Galactose 1-phosphate; DCMP; 2',3'-Cyclic CMP; 3 CMP; Urate; Shikimate; Coprogen unloaded (no Fe(III)); Silver; D-Cysteine; O-Acetyl-L-serine; Cu+; Aerobactin minus Fe3; Dopamine; D-tartrate; L-Galactonate; L-Homoserine; D-Carnitine; L-alanine-D-glutamate-meso-2,6-diaminoheptanedioate-D-alanine; 5-Dehydro-D-gluconate; L-alanine-D-glutamate-meso-2,6-diaminoheptanedioate; Psicoselysine; N-Acetyl-D-glucosamine(anhydrous)N-Acetylmuramic acid; Propanal; L-alanine-D-glutamate; 5-Methylthio-D-ribose; L-alanine-L-glutamate; Tetracycline; Minocycline; Arbutin; D-Xylonate; (2R,4S)-2-methyl-2,3,3,4-tetrahydroxytetrahydrofuran; Doxorubicin; 2,3-Dihydroxypropane-1-sulfonate; Cesium ion; Fusidic acid; Methylphosphonic acid; Chloramphenicol; Novobiocin.
Boundary reactions, extracellular space, leaves the system: 2 Deoxy D glucose; Sulphoquinovose; 4-aminobenzoyl-glutamate; Rifampin; 1-O-methyl-Beta-D-glucuronate; Quinate; 3-Hydroxypropanoate.

Subsystem: Extracellular exchange